Drug group: Anabolic steroid
KEGG drug group DG01605

Class:
Hormonal agent
DG01590  Androgen receptor agonist

Members:
D07456  Androstanolone (INN)
D00444  Stanozolol (JAN/USP/INN)
D00389  Metandienone (INN)
Metenolone
D08193  Metenolone (INN)
D01301  Methenolone enanthate (USAN); Metenolone enanthate (JP18)
D01375  Methenolone acetate (USAN); Metenolone acetate (JP18)  <JP>
D00490  Oxymetholone (JP18/USP/INN)
D05674  Quinbolone (USAN/INN)
Prasterone
D08409  Prasterone (USAN/INN)  <US>
D01616  Sodium prasterone sulfate hydrate (JP18)
D00462  Oxandrolone (JAN/USP/INN)
D07127  Norethandrolone (INN)
Nandrolone
D08250  Nandrolone (INN)
D00955  Nandrolone decanoate (JAN/USP)
D00956  Nandrolone phenpropionate (USP); Nandrolone phenylpropionate (JAN)
D01476  Nandrolone cyclohexylpropionate (JAN)
D01737  Nandrolone furylpropionate (JAN)
D05116  Nandrolone cyclotate (USAN)
D08251  Nandrolone laurate
D01414  Ethylestrenol (USAN/INN); Ethylnandrol (JAN)
D01149  Oxabolone cipionate (JAN/INN)
Boldenone
D07536  Boldenone (INN)
D03145  Boldenone undecylenate (USAN)
Methandriol
D08196  Methandriol (INN)
D08197  Methandriol dipropionate
Trenbolone
D08627  Trenbolone (INN)
D06211  Trenbolone acetate (USP)
Clostebol
D07731  Clostebol (INN)
D07732  Clostebol acetate (BAN)
D01533  Mestanolone (JAN/INN)
D01461  Bolandiol dipropionate (JAN/USAN)
D03144  Bolasterone (USAN/INN)
D03146  Bolenol (USAN)
D03147  Bolmantalate (USAN/INN)
D05204  Norbolethone (USAN)
D05925  Stenbolone acetate (USAN)
